C-132-Carboxypyropheophorbide a (cpd18046) in ModelSEED biochemistry

formula C34H32N4O5, charge -2; SMILES C=Cc1c(C)c2cc3nc(c4c5[nH]c(cc6nc(cc1[nH]2)C(C)=C6CC)c(C)c5C(=O)[C@@H]4C(=O)[O-])[C@@H](CCC(=O)[O-])[C@@H]3C; InChIKey HSGTVFFMFUJNOZ-NFFVJZDFSA-L

Synonyms: (3S,4S,21R)-3-(2-carboxyethyl)-14-ethyl-4,8,13,18-tetramethyl-20-oxo-9-vinylphorbine-21-carboxylic acid; (3S,4S,21R)-3-(2-carboxylatoethyl)-9-ethenyl-14-ethyl-4,8,13,18-tetramethyl-20-oxophorbine-21-carboxylate; 3-phorbinepropanoic acid, 21-carboxy-9-ethenyl-14-ethyl-4,8,13,18-tetramethyl-20-oxo-, (3S,4S,21R)-; C-13(2)-Carboxylpyropheophorbide a; C-13(2)-Carboxypyropheophorbide a; C-13(2)-carboxylpyropheophorbide a; C-13(2)-carboxypyropheophorbide a; C-132-Carboxylpyropheophorbide a

KEGG C18063; MetaCyc CPD-14963; ChEBI 58743

Formed in:
- H2O + Pheophorbide a <=> H+ + Methanol + C-132-Carboxypyropheophorbide a (rxn15884, EC 3.1.1.82)
Consumed in:
- H+ + C-132-Carboxypyropheophorbide a => CO2 + Pyropheophorbide a (rxn15885, EC 3.1.1.82)